Hereditary Leiomyomatosis and Renal Cell Cancer: Recent Insights Into Mechanisms and Systemic Treatment
Hereditary Leiomyomatosis and Renal Cell Cancer: Recent Insights Into Mechanisms and Systemic Treatment. Congwang Zhang, et al. Front Oncol. 2021;11:686556. PMC8185197, F1

Schematic representation of HLRCC pathway. HLRCC, marked by defective oxidative phosphorylation, undergoes a metabolic transition to aerobic glycolysis to produce ATP required for the energetic requirements of proliferating cells. Enhanced glycolysis represses AMPK expression and activation, resulting in increased S6 and ACC activity, fostering anabolic growth and proliferation. Decreased AMPK yields decreased p53 and iron transporter DMT1. Cytosolic iron concentrations will suppress prolyl hydroxylase, which is susceptible to iron levels, stabilizing HIF1α. Fumarate, which rises in FH-deficient cells, has been shown to suppress prolyl hydroxylase, which will contribute to more stabilization of HIF1α, enhancing the transcription of factors such as VEGF and GLUT1. Enhanced fumarate was shown to succinate KEAP1, thereby altering its conformation and affecting its capacity to cause Nrf2 degradation. Nrf2 transcription activates anti-oxidant reactions and protects against oxidative stress. Increased HIF1α will stimulate LDHA, increase lactate development, and stimulate PDK1, which inhibits PHD and decreases pyruvate entry into the TCA cycle. HLRCC utilizes glutamine-dependent reductive carboxylation to form citrate. HLRCC, hereditary leiomyomatosis and renal cell carcinoma; FH, fumarate hydratase; AMPK, AMP-activated protein kinase; PHD, prolyl hydroxylase; PDK1, pyruvate dehydrogenase kinase 1.

Possible Homo sapiens genes, matched automatically to the figure's text: RPS6, ACACA, ACACB, SLC11A2, VEGFA, CUL3, LDHA, FH
